[125I]GR231118
Type: peptide

Targets:
1. Y1 receptor [Npy1r] (antagonist; pKd 10.0; rat; PMID 10694200)
2. Y4 receptor [Npy4r] (agonist, full agonist; pKd 9.6; rat; PMID 10694200)